MNXR204121: reaction in the MetaNetX namespace

Reaction: VI3NeuAc-nLc6Cer [side 1] = VI3NeuAc-nLc6Cer [side 2]
Mass and charge balanced. Transport between compartments.
Compounds:
- VI3NeuAc-nLc6Cer (MNXM1560553; vmhM:acngalacglcgal14acglcgalgluside_hs), C71H122N4O41, charge 0, SMILES CCCCCCCCCCCCCC=CC(O)C(COC1OC(CO)C(OC2OC(CO)C(O)C(OC3OC(CO)C(OC4OC(CO)C(O)C(OC5OC(CO)C(OC6OC(CO)C(O)C(OC7(C(=O)O)CC(O)C(N=C(C)O)C(C(O)C(O)CO)O7)C6O)C(O)C5N=C(C)O)C4O)C(O)C3N=C(C)O)C2O)C(O)C1O)N=C(C)O

The same reaction in each source database:
- VMH ACNGALACGLCGAL14ACGLCGALGLUSIDEte: VI3NeuAc-nLc6Cer [extracellular] => VI3NeuAc-nLc6Cer [cytosol]
- VMH ACNGALACGLCGAL14ACGLCGALGLUSIDEtg: VI3NeuAc-nLc6Cer [Golgi] => VI3NeuAc-nLc6Cer [cytosol]
